N,N'-diacetylchitobiose non-reducing end acetylhydrolase
KEGG reaction R12671

Equation
Chitobiose + H2O <=> beta-D-Glucosaminyl-(1->4)-N-acetyl-D-glucosamine + Acetate

Compounds
  H2O (C00001, H2O)
  Acetate (C00033, C2H4O2)
  Chitobiose (C01674, C16H28N2O11)
  beta-D-Glucosaminyl-(1->4)-N-acetyl-D-glucosamine (C22320, C14H26N2O10)

Enzymes
  N,N'-diacetylchitobiose non-reducing end deacetylase (EC 3.5.1.136)
